Type: small molecule
Organism: Homo sapiens

Curated causal relations that act on it:
1. BLVRA (Biliverdin reductase A) down-regulates the quantity of [this small molecule] by chemical modification.
  Evidence (PMID 7929092; Homo sapiens, liver): This report describes for the first time the identification of four forms of biliverdin reductase including two biliverdin-IX beta reductases and two biliverdin-IX alpha reductases, designated isozymes I and II and isozymes III and IV, respectively, in human liver cytosolic fractions.
2. BLVRB (Flavin reductase (NADPH)) down-regulates the quantity of [this small molecule] by chemical modification.
  Evidence (PMID 7929092; Homo sapiens, liver): This report describes for the first time the identification of four forms of biliverdin reductase including two biliverdin-IX beta reductases and two biliverdin-IX alpha reductases, designated isozymes I and II and isozymes III and IV, respectively, in human liver cytosolic fractions.

Regulated entity: bilirubin(2-)
Identifier: CHEBI:57977